Pathway figure: Physiological consequences of membrane-initiated estrogen signaling in the brain
Paper: Physiological consequences of membrane-initiated estrogen signaling in the brain. Troy A. Roepke, et al. Front Biosci. ;16:1560-1573. PMC3094271, F1

Caption: A. In arcuate neurons including those that express POMC, dopamine, and GABA, E2 activates the Gq-mER leading to activation of PLC-PKC-PKA pathway. Activation of the receptor initiates the hydrolysis of membrane-bound phosphatidylinositol 4,5-biphosphate (PIP2) to IP3 and diacylglycerol (DAG) via PLC. DAG activates protein kinase Cδ (PKCδ), which through phosphorylation, upregulates adenylyl cyclase VII (AC) activity. The generation of cAMP activates PKA, which can rapidly uncouple GABAB receptors from their effector system through phosphorylation of a downstream effector molecule (e.g., G protein-coupled, inwardly rectifying K+ (GIRK) channel). The mER-mediated modulation of kinase pathways reduces the capacity of inhibitory neuromodulators such as GABA via GABAB receptor (and opioid peptides via mu-opioid receptor, not shown) to reduce neuronal excitability. The Gq-mER-mediated activation of PKA can lead to phosphorylation of cAMP-responsive element binding protein (pCREB), which can then alter gene transcription through its interaction with CREs on genes. Also, in arcuate (NPY?) neurons, ERalpha interacts with metabotropic glutamate receptor 1a (mGluR1a) to initiate Gq stimulation of PLC, which leads to MAPK-induced CREB phosphorylation. Membrane-associated ERalpha can activate PI3K/Akt signaling. B: Membrane-initiated E2 signaling treatment may act through multiple cellular pathways for its neuroprotective actions. Acute E2 administration may bind to either classical membrane ERs (ERalpha is shown) and/or GPR30. Through the membrane-associated ERs, E2 can either directly control Bcl-2 (anti-apoptotic protein) gene expression or by transactivation of IGF-1 receptors for a sustained activation of the ERK/MAPK pathway. GPR30 may block apoptotic cascades through the direct activation of either ERK/MAPK or PI3K/Akt pathways via the transactivation of receptor tyrosine kinases (IGF-1 receptors and/or Trk-B). BDNF, a target of activated CREB, is thought to bind the receptor tyrosine kinase Trk-B to activate both the MAPK and PI3K pathway to promote neuroprotection. Stimulation of the PI3K/Akt pathway by BDNF would inactivate the pro-apoptotic proteins to halt the caspase death cascade. STX treatment also offers neuroprotection from ischemia via an unknown mechanism, but a possible pathway is the PKC-activation of MAPK signaling.
